Causal activity model. Organism: Saccharomyces cerevisiae S288C.

1. superoxide dismutase copper chaperone activity, enabled by CCS1 [PMID 10221913, PMID 9295278]
   input: SOD1 [PMID 10221913]
   occurs in: cytosol [PMID 9295278]
   part of: copper ion transport [PMID 9295278]
   directly positively regulates (+) step 4 (SOD1 superoxide dismutase activity) [PMID 10221913]
2. cupric reductase (NADH) activity, enabled by HHT1 [PMID 32631887]
   occurs in: chromatin [PMID 38657861]
   part of: intracellular copper ion homeostasis [PMID 32631887]
   is causally upstream of, positive effect (+) step 4 (SOD1 superoxide dismutase activity) [PMID 32631887]
3. cupric reductase (NADH) activity, enabled by HHT2 [PMID 32631887]
   occurs in: chromatin [PMID 38657861]
   part of: intracellular copper ion homeostasis [PMID 32631887]
   is causally upstream of, positive effect (+) step 4 (SOD1 superoxide dismutase activity) [PMID 32631887]
4. superoxide dismutase activity, enabled by SOD1 [PMID 3290902]
   occurs in: cytosol [PMID 11500508]
   part of: superoxide metabolic process [PMID 3290902]

Gene products: CCS1, HHT1, HHT2, SOD1

Model: Histone H3-H4 copper reductase supports Sod1 (S. cerevisiae)